UBA52: innate immunity interactions
Curated in InnateDB. Organism: Homo sapiens.

- HERC3 interacts with UBA52 (physical association). pull down, PMID 11163799